# bofA

Organism: Bacillus subtilis 168
Source: DBTBS 4.1

Genes
Genes Synonyms Direction Genome position Function COG ID
bofA
+ 29772..30035

bofA-BAC  

Operon evidence: Northern blotting
Reference:
Comments: Northern blotting experiments listed in BSORF show a monocistronic bofA transcript and a longer transcript starting upstream of yaaK, terminating at the same position as the monocistronic transcript.

Promoters

Binding factor Regulation Location Absolute position Binding seq.(cis-element) Experimental evidence
SigE Promoter -39:+2 29705..29745 AGTGGTCTAAACTCCTGGATCTTCTCATAAGCTTGTACTAG Ricca E, et al. (1992): DP
Ireton K & Grossman AD (1992): PE RG DB OV
SpoIIID Negative -17:+13 29727..29756 TCTCATAAGCTTGTACTAGAACAAGCGAAG Ireton K & Grossman AD (1992): RG DB
Halberg R, et al. (1994): FT RO
Eichenberger P, et al. (2004): GS AR
SpoIIID Negative +54:+74 29797..29817 TTATTTTAGGACTGGTTATTC Ireton K & Grossman AD (1992): RG DB
Halberg R, et al. (1994): FT RO
Eichenberger P, et al. (2004): GS AR

Terminator

No Data
